Tricarboxylic acid cycle in Legionella pneumophila (strain Corby)

Class: Carbohydrate metabolism

Sub-pathway: succinate from succinyl-CoA (ligase route)
Step 1 of 1: Succinate--CoA ligase [ADP-forming] subunit beta, gene sucC (LPC_2768), UniProt A5IH21, EC 6.2.1.5
  succinyl-CoA + ADP + phosphate => succinate + ATP + CoA [RHEA:17661]
  succinyl-CoA + GDP + phosphate => GTP + succinate + CoA [RHEA:22120]
  Cofactors: Mg(2+)
  Function: Succinyl-CoA synthetase functions in the citric acid cycle (TCA), coupling the hydrolysis of succinyl-CoA to the synthesis of either ATP or GTP and thus represents the only step of substrate-level phosphorylation in the TCA. The beta subunit provides nucleotide specificity of the enzyme and binds the substrate succinate, while the binding sites for coenzyme A and phosphate are found in the alpha subunit.
  Evidence for the pathway: by sequence model
